Methionine Metabolism in Escherichia coli 55989
Subsystem of iEC55989_1330, a genome-scale metabolic model of Escherichia coli 55989. It holds 14 reactions and 13 genes.

reaction | equation | compartment | EC | gene rule | PMID
AHCYSNS: S-adenosylhomocysteine nucleosidase | S-Adenosyl-L-homocysteine + H2O => Adenine + S-Ribosyl-L-homocysteine | cytosol | 3.2.2.9 | pfs | -
RHCCE: S-ribosylhomocysteine cleavage enzyme | S-Ribosyl-L-homocysteine => 4,5-dihydroxy-2,3-pentanedione + L-Homocysteine | cytosol | 4.4.1.21 | luxS | -
DHPTDCs2: 4,5-dihydroxy-2,3-pentanedione cyclization (spontaneous) | 4,5-dihydroxy-2,3-pentanedione => (2R,4S)-2-methyl-2,4-dihydroxydihydrofuran-3-one | cytosol | - | none (spontaneous) | -
MTHTHFSs: (2R,4S)-2-methyl-2,3,3,4-tetrahydroxytetrahydrofuran synthesis (spontaneous) | H2O + (2R,4S)-2-methyl-2,4-dihydroxydihydrofuran-3-one => (2R,4S)-2-methyl-2,3,3,4-tetrahydroxytetrahydrofuran | cytosol | - | none (spontaneous) | -
DHPTDCs: 4,5-dihydroxy-2,3-pentanedione cyclization (spontaneous) | 4,5-dihydroxy-2,3-pentanedione => H2O + 4-hydroxy-5-methyl-3(2H)-furanone | cytosol | - | none (spontaneous) | -
METS: Methionine synthase | 5-Methyltetrahydrofolate + L-Homocysteine => H+ + L-Methionine + 5,6,7,8-Tetrahydrofolate | cytosol | 2.1.1.13 | metH or metE | -
METAT: Methionine adenosyltransferase | ATP + H2O + L-Methionine => S-Adenosyl-L-methionine + Phosphate + Diphosphate | cytosol | 2.5.1.6 | metK | -
METOX1s: Methionine oxidation (spontaneous) | Hydrogen peroxide + L-Methionine => H2O + L-Methionine Sulfoxide | cytosol | - | none (spontaneous) | -
METSOXR1: L-methionine-S-oxide reductase | L-Methionine Sulfoxide + Reduced thioredoxin => H2O + L-Methionine + Oxidized thioredoxin | cytosol | 1.8.4.14, 1.8.4.13 | (msrA and trxC) or (msrA and trxA) | -
METOX2s: Methionine oxidation 2 (spontaneous) | Hydrogen peroxide + L-Methionine => H2O + L-methionine-R-sulfoxide | cytosol | - | none (spontaneous) | -
METSOXR2: L-methionine-R-sulfoxide reductase | L-methionine-R-sulfoxide + Reduced thioredoxin => H2O + L-Methionine + Oxidized thioredoxin | cytosol | 1.8.4.14 | (msrB and trxC) or (msrB and trxA) | -
HSST: Homoserine O-succinyltransferase | L-Homoserine + Succinyl-CoA => CoA + O-Succinyl-L-homoserine | cytosol | 2.3.1.46 | metA | -
SHSL1: O-succinylhomoserine lyase (L-cysteine) | L-Cysteine + O-Succinyl-L-homoserine => L-Cystathionine + H+ + Succinate | cytosol | 2.5.1.48 | metB | -
CYSTL: Cystathionine b-lyase | L-Cystathionine + H2O => L-Homocysteine + Ammonium + Pyruvate | cytosol | 4.4.1.8 | malY or metC | -

Genes: luxS, pfs, malY, metC, metA, metK, metH, metE, msrA, trxC, trxA, msrB, metB